Reaction: 2 3-Carboxyl-4-nitrothiophenolate (MNXM166137) + NADP(+) (MNXM5) = dithionitrobenzoic acid (MNXM37888) + NADPH (MNXM738702)
Not balanced or not checked.
Compounds:
- 3-Carboxyl-4-nitrothiophenolate (MNXM166137; sabiorkM:25483)
- NADP(+) (MNXM5; chebi:58349), C21H25N7O17P3, charge -3, SMILES NC(=O)C1=CC=C[N+]([C@@H]2O[C@H](COP(=O)([O-])OP(=O)([O-])OC[C@H]3O[C@@H](N4C=NC5=C4N=CN=C5N)[C@H](OP(=O)([O-])[O-])[C@@H]3O)[C@@H](O)[C@H]2O)=C1
- dithionitrobenzoic acid (MNXM37888; chebi:86228), C14H8N2O8S2, charge 0, SMILES O=C(O)C1=CC(SSC2=CC=C([N+](=O)[O-])C(C(=O)O)=C2)=CC=C1[N+](=O)[O-]
- NADPH (MNXM738702; chebi:57783), C21H26N7O17P3, charge -4, SMILES NC(=O)C1=CN([C@@H]2O[C@H](COP(=O)([O-])OP(=O)([O-])OC[C@H]3O[C@@H](N4C=NC5=C4N=CN=C5N)[C@H](OP(=O)([O-])[O-])[C@@H]3O)[C@@H](O)[C@H]2O)C=CC1

The same reaction in each source database:
- SABIO-RK: H+ + NADPH + Dithionitrobenzoic acid = NADP+ + 2 3-Carboxyl-4-nitrothiophenolate

Names: thioredoxin-disulfide reductase (NADPH)
EC numbers: 1.8.1.9 (thioredoxin-disulfide reductase (NADPH))
Source identifiers: SABIO-RK 10539
MetaNetX MNXR129813
